MNXR172476: mycothione reductase

Reaction: Desmyoinositol mycothione (MNXM1099937) + NADH (MNXM10) = 2 Desmyoinositol mycothiol (MNXM1099938) + NAD(+) (MNXM8)
Not balanced or not checked.
Compounds:
- Desmyoinositol mycothione (MNXM1099937; sabiorkM:30502)
- NADH (MNXM10; chebi:57945), C21H27N7O14P2, charge -2, SMILES NC(=O)C1=CN([C@@H]2O[C@H](COP(=O)([O-])OP(=O)([O-])OC[C@H]3O[C@@H](N4C=NC5=C4N=CN=C5N)[C@H](O)[C@@H]3O)[C@@H](O)[C@H]2O)C=CC1
- Desmyoinositol mycothiol (MNXM1099938; sabiorkM:30503)
- NAD(+) (MNXM8; chebi:57540), C21H26N7O14P2, charge -1, SMILES NC(=O)C1=CC=C[N+]([C@@H]2O[C@H](COP(=O)([O-])OP(=O)([O-])OC[C@H]3O[C@@H](N4C=NC5=C4N=CN=C5N)[C@H](O)[C@@H]3O)[C@@H](O)[C@H]2O)=C1
EC numbers: 1.8.1.15 (mycothione reductase)

The same reaction in each source database:
- SABIO-RK 14640: NADH + H+ + Desmyoinositol mycothione = NAD+ + 2 Desmyoinositol mycothiol
